Relations of Homo sapiens MIR455 in Comparative Toxicogenomics Database, through Pathway Commons
Gene-to-gene relations here were derived automatically, often by joining two papers through a shared chemical. They need not mean that one gene acts on the other.

MIR455 controls expression of CDH1 [PMID 29216394]; VIM [PMID 29216394]; ZEB1 [PMID 29216394].
MIR455 is affected by 17beta-estradiol [PMID 22950660]; Silver [PMID 24974767]; atrazine [PMID 27046698]; benzo[a]pyrene [PMID 27901495]; butanal [PMID 26079696]; doxorubicin [PMID 26842497]; hydrogen peroxide [PMID 26339600]; paracetamol [PMID 27397436, 28545106]; progesterone [PMID 22950660]; sodium arsenite [PMID 29207610, 32068019]; valproic acid [PMID 29154799].